ATP + D-Ribose 5-phosphate = AMP + D-5-Phospho-ribosyl 1-diphosphate ( Pyrimidine Nucleotides and Nucleosides metabolism )
Source: INOH, through Pathway Commons. Organism: Homo sapiens.
Genes (2): PRPS1L1, PRPS2
Small molecules (4): 5-O-phosphono-alpha-D-ribofuranosyl diphosphate; ATP; D-Ribose 5-phosphate; adenosine 5'-monophosphate
Pathway Commons derived these pairs by rule from the database's reactions. Any PMIDs belong to those reactions, and may not test the pair. Where INOH names a whole class, such as kinases, every member is listed, tested or not.

Binary relations derived from the pathway's reactions:
- D-Ribose 5-phosphate is consumed under control of PRPS1L1; PRPS2 [PMID 8253776].
- Each of adenosine 5'-monophosphate, 5-O-phosphono-alpha-D-ribofuranosyl diphosphate is consumed under control of PRPS1L1, PRPS2.
- D-Ribose 5-phosphate is used to produce 5-O-phosphono-alpha-D-ribofuranosyl diphosphate, adenosine 5'-monophosphate.
- Each of adenosine 5'-monophosphate, 5-O-phosphono-alpha-D-ribofuranosyl diphosphate is used to produce ATP, D-Ribose 5-phosphate.
- Each of PRPS1L1, PRPS2 controls production of 5-O-phosphono-alpha-D-ribofuranosyl diphosphate, D-Ribose 5-phosphate, adenosine 5'-monophosphate.
- adenosine 5'-monophosphate reacts with 5-O-phosphono-alpha-D-ribofuranosyl diphosphate.